A drug

[Properties]
* Type: Antibody-drug conjugate

[Efficacy]
* Antineoplastic, Anti-CD33 antibody

[Diseases]
* Acute myeloid leukemia (CD33 positive)

[Targets]
* CD33 (SIGLEC3)

[Pathways of the targets]
* Hematopoietic cell lineage (hsa04640)

[Metabolism]
* Enzyme: CYP3A4

[Class]
* Metabolizing enzyme substrate
* DG01633  CYP3A/CYP3A4 substrate
* DG02913  CYP3A4 substrate

The drug described above: Gemtuzumab ozogamicin (USAN)
KEGG drug D03259
Also called: Gemtuzumab ozogamicin (genetical recombination) (JAN); Gemtuzumab (INN); Mylotarg (TN)

[Classification]
* Anatomical Therapeutic Chemical (ATC) classification > L ANTINEOPLASTIC AND IMMUNOMODULATING AGENTS > L01 ANTINEOPLASTIC AGENTS > L01F MONOCLONAL ANTIBODIES AND ANTIBODY DRUG CONJUGATES > L01FX Other monoclonal antibodies and antibody drug conjugates > L01FX02 Gemtuzumab ozogamicin
* USP drug classification > Antineoplastics > Monoclonal Antibody/Antibody-Drug Conjugate > Anti-CD30 Antibodies > Gemtuzumab Ozogamicin
* Therapeutic category of drugs in Japan > 4  Agents affecting cellular function > 42  Antineoplastics > 423  Antibiotics > 4239  Others
* Drug groups > Metabolizing enzyme substrate > DG01633  CYP3A/CYP3A4 substrate > DG02913  CYP3A4 substrate
* Target-based classification of drugs > Cell surface molecules and ligands > Cell adhesion molecules: Ig superfamiy > SIGLEC family > CD33 (SIGLEC3)
* New drug approvals in the USA [br08319.html] > New molecular entities and new therapeutic biological products
* New drug approvals in Europe [br08329.html] > European public assessment reports (EPAR) authorised medicine
* New drug approvals in Japan [br08318.html] > Drugs with new active ingredients
* New drug approvals in the USA, Europe and Japan [br08328.html] > Approval dates by FDA, EMA and PMDA
* Drug metabolizing enzymes and transporters [br08309.html] > Drug metabolizing enzymes
* Pharmacogenomic biomarkers [br08341.html] > Somatic variations in targeted cancer therapies

[Comment]
* Therapeutic category: 4239
* ATC code: L01FX02
* Product: D03259<JP/US>

[Cross-references]
* CAS: 220578-59-6
* PubChem: 17397412
* J-GLOBAL: J2.220.415G
